Butralin: biotransformation pathway (enviPath, EAWAG-SOIL)

Under aerobic conditions, a slow degradation of butralin has been observed in a sandy loam soil at 25° C. The phenyl ring was poorly mineralized with 0.6% of the applied dose appearing as 14CO2 following 12 months of incubation. Bound residue was 9.8 % after 3 months and 11 % after 12 months. The major degradation product detected in soil was 4-tert-butyl-2,6-dinitroaniline (DNTBA) which reached approximately 2.1% of the applied dose at the conclusion of the incubation period. Up to 14.6 % of the applied butralin volatilized from soil within 12 months. The dissipation half-life, extrapolated from the butralin values in soil under experimental conditions of 25°C and 75% WHC, was calculated to be 1 126 days by the notifier. The RMS recalculated the DT50 value using a first order exponential regression, and re-incorporating the volatilized butralin in order to consider true degradation of butralin and not the conjugated action of degradation and volatilization. The DT50 was found to be 1949 days. Since this half-life greatly exceeds the study duration of 12 months, its absolute value is indicative only of relative persistence under these experimental conditions.